Set: EHLTING_BDM_24H_UP
Species: Arabidopsis thaliana
Database: PlantGSEA
Description: DBM-upregulated by 24hr responsive signal tranduction components (protein kinases, transcription factors, and 26S proteasome components (TableS2b PubmedID:18400103)
Collection: Literature

Genes (188):
FLC, AT3G08870, bHLH121, AT4G01270, TFIIIA, LYK2, KNAT2, NF-YA10, RAP2.6, RPT5A, SKIP3, AT5G57950, NAC032, LRR XI-23, CRK42, MAPKKK14, WRKY2, AT2G20470, AT5G52020, PIL6, AT3G47020, AGC2-1, STZ, AGL48, AT1G64620,
NAC096, JAG, NGA2, AT3G46070, AT3G58820, CPK32, AT2G27310, HB51, AGL99, CRK22, AT5G43410, CRK30, MYB54, AT3G46160, PC-MYB1, AT3G05400, PEX10, AT3G10910, ERF11, AT1G11340, AT5G16500, ERF53, AT5G55690, PEPR2, NAC3,
AT2G29250, AT1G74990, AT3G09010, ARI16, MYB108, AT5G39030, AT2G23450, MEE39, AT5G56460, AT5G38210, AT5G01070, MP, MYB67, SRF5, AT4G22250, MYB15, HSFA2, BIR1, AT5G11400, AT5G62860, RD26, WRKY40, AT2G15580, CRK38, NF-YB1,
AT1G26970, S6K2, MYB34, AT5G55560, NAC047, XBAT34, PSY1R, DRIP2, HB53, AT1G68820, AIF1, AT2G43270, SK9, BHLH92, CRK8, CKI1, BBX15, MGP, MAPKKK5, MYB57, WRKY8, ABR1, WRKY6, AGL24, AT2G37950,
AT1G51890, SCR, AT2G44580, AUR2, ZFP7, GATA7, WRKY60, PIF3, LECRKA4.2, AT2G24230, SERK5, bZIP7, AGL76, AT5G35380, PUB19, AT3G28690, B120, AT1G66880, CRK3, AT5G56370, WRKY48, NAC019, GATA20, AT2G21680, AT5G59660,
AT3G53600, SERK2, NF-YB10, AT5G38250, AT4G27300, Rap2.6L, AT2G11200, AT5G45290, AT1G77640, AT4G18950, MYB7, MYB78, WRKY28, DEAR3, AT4G39110, MAPKKK13, AT1G67800, MAPKKK19, NPR3, AT3G11110, BPEp, THE1, MEKK3, ZIM, AT5G37790,
WRKY35, AT3G52440, AT1G69990, AT3G16280, AT5G62910, NF-YC11, CUL3, AT3G07940, ZAT6, AT5G65850, AT5G03510, AT3G47160, AT2G17020, RPT6A, AT2G40200, SIP4, AT1G61860, RRTF1, AT1G49230, UGT85A3, ATMAP4K ALPHA1, MYB95, AT1G71520, FRK1, AT1G51820,
RR5, MYB89, PPCK2, AT3G46080, BSK10, AT1G64210, WRKY42, DPA4, CPK28, NF-YC3, MYB63, NF-YC6, AGD13
